Reaction: Riboflavin-5-phosphate + Mandelate <-> Reduced FMN + alpha-Oxo-benzeneacetic acid (SABIO-RK)

Pseudomonas putida: (S)-mandelate dehydrogenase (EC 1.1.99.31), mdlB (P20932). Source: Role of glycine 81 in (S)-mandelate dehydrogenase from Pseudomonas putida in substrate specificity and oxidase activity (PMID 15311930).
  Riboflavin-5-phosphate + Mandelate => Reduced FMN + alpha-Oxo-benzeneacetic acid; recombinant; pH 7.5, 20 °C; kcat 350 ± 10 s^-1, Km(Mandelate) 0.00024 ± 2e-05 M
  Mandelate + Riboflavin-5-phosphate => Reduced FMN + alpha-Oxo-benzeneacetic acid